Neutrophil extracellular traps (NETs): the role of inflammation and coagulation in COVID-19
Neutrophil extracellular traps (NETs): the role of inflammation and coagulation in COVID-19. Haijiao Jing, et al. Am J Transl Res. 2021;13(8):8575-8588. PMC8430084, F2

Mechanism of NETs in thrombosis in COVID-19. (1) Increased expression of P-selectins and vWF, recruits and adheres to leukocytes (mainly neutrophils) and PLTs. Activated platelets interact with neutrophils to promote thrombus formation. (2) DNA by contact activation initiates the generation of fibrin (3) Histones mediate the mechanism for thrombosis through the upregulation of TF and PS expression. (4) Cytokines lead to the release of considerable amounts of MP, released from apoptosis of blood cells, promoting thrombus formation by PS exposure. (5) Elevated levels of TF expression and PS exposure on ECs after treatment with NETs together enhance hypercoagulable state. (6) Hypoxia-induced HIF1α promotes thrombosis by NET generation. HIF2α induced by hypoxia mediates the expression of plasminogen activator inhibitor-1 (PAI-1) and microparticles (MP) release. HIF2α also reduces expression of tissue factor pathway inhibitor (TFPI) on ECs. (7) Exhausted plasmin affects thrombus formation by altered fibrinolytic function. (8) Inflammation induced by NETs and the release of cytokines results in high levels of FVIII and vWF: Ag and a secondary deficiency of ADAMTS13. Defective ADAMTS13 leads to reduced vWF cleavage and enhances platelet-rich thrombus. Abbreviations: NETs: Neutrophil Extracellular Traps; COVID19: coronavirus disease 2019; ECs: endothelial cells; NETs: neutrophil extracellular traps; RBCs: red blood cells; TF: tissue factor; PS: phosphatidylserine; PT: prothrombin; PAI-1: plasminogen activator inhibitor-1; MPs: microparticles; PMN: polymorphonuclear neutrophils; HIF1α: hypoxia inducible factor-1α; vWF: von Willebrand factor; PLTs: platelets; ADAMTS13: A disintegrin-like, and metalloproteinase with a thrombospondin type 1 motif, member 13.

Candidate Homo sapiens genes, from OCR of the figure and alias matching: TF, PLG, 100187907, PTLS, FDPS, VWF, ADAMTS13, TFPI
